Pathway figure: SDPM pathway a different route for PC in P
Paper: Docking predictions based Plasmodium falciparum phosphoethanolamine methyl transferase inhibitor identification and in-vitro antimalarial activity analysis. Jagbir Singh, et al. BMC Chem. 2019 Dec;13(1):43. PMC6661969, F1
Possible Homo sapiens genes, matched automatically to the figure's text: PC

Caption: SDPM pathway a different route for PC in P. falciparum in comparison with human predominant PC synthesis. Plant-like reactions are indicated as in dotted circle. DAG diacylglycerol, CDP cytidine diphosphate, PC phosphatidylcholine
